MNXR185092: fatty acid photodecarboxylase

Reaction: heptadecane + CO2 = hn + octadecanoate
Not balanced or not checked.
EC numbers: 4.1.1.106 (fatty acid photodecarboxylase)

The same reaction in each source database:
- ModelSEED rxn43333: H+ + ocdca + hn = CO2 + Heptadecane
